4-methyl-3-hydroxy-hexanoyl-ACP (cpd11497) in ModelSEED biochemistry

formula C18H33N2O9PRS, charge -1, mass 485.0

Formed in:
- NADPH + H+ + 4-methyl-3-oxo-hexanoyl-ACP <=> NADP + 4-methyl-3-hydroxy-hexanoyl-ACP (rxn05360, EC 1.1.1.0)
Consumed in:
- 4-methyl-3-hydroxy-hexanoyl-ACP <=> H2O + 4-methyl-trans-hex-2-enoyl-ACP (rxn05361, EC 4.2.1.0)